# guaD

Organism: Bacillus subtilis 168
Source: DBTBS 4.1

Genes
Genes Synonyms Direction Genome position Function COG ID
guaD yknA - 1382677..1383147 COG0590FJ

Operon evidence: downstream gene is on the opposite strand
Reference: Nygaard P, et al. (2000)

Promoters

Binding factor Regulation Location Absolute position Binding seq.(cis-element) Experimental evidence
PucR Positive -72:-37 1383208..1383243 CCCCCAAATACTTTGTTTATTTTGCACTTTTTTAAG Beier L, et al. (2002): DP
SigA Promoter -41:+8 1383164..1383212 TTAAGAATGTTCTTTGCATTCTTTTCGGCTATACTAATAACACTCTATT Nygaaard P, et al. (2000): PE HM

Terminator

Terminator sequence Absolute position Position from stop codon Free energy [kcal/mol] Downstream of
TAAAAGGATCAGGCATGCGCGGCCTGGTCCTTGTTATTTCTCCAA
     >>>>>>>>>       <<<<<<<<<
1382650..1382674
3..27
-17.7
guaD
